UMP biosynthesis via de novo pathway in Chlorobaculum parvum (strain DSM 263 / NCIMB 8327) (Chlorobium vibrioforme subsp. thiosulfatophilum)

Class: Pyrimidine metabolism

Sub-pathway: (S)-dihydroorotate from bicarbonate
Step 2 of 3: Aspartate carbamoyltransferase catalytic subunit, gene pyrB (Cpar_1641), UniProt B3QQ34, EC 2.1.3.2
  carbamoyl phosphate + L-aspartate = N-carbamoyl-L-aspartate + phosphate + H(+) [RHEA:20013]
  Evidence for the pathway: by sequence model

Sub-pathway: UMP from orotate
Step 1 of 2: Orotate phosphoribosyltransferase, gene pyrE (Cpar_1991), UniProt B3QLE2, EC 2.4.2.10
  orotidine 5'-phosphate + diphosphate = orotate + 5-phospho-alpha-D-ribose 1-diphosphate [RHEA:10380]
  Cofactors: Mg(2+)
  Function: Catalyzes the transfer of a ribosyl phosphate group from 5-phosphoribose 1-diphosphate to orotate, leading to the formation of orotidine monophosphate (OMP).
  Evidence for the pathway: by sequence model
